Pathway: lipopolysaccharide biosynthesis
Organism: Haemophilus influenzae (strain ATCC 51907 / DSM 11121 / KW20 / Rd)

Class: Bacterial outer membrane biogenesis

Member: 2-dehydro-3-deoxyphosphooctonate aldolase, gene kdsA (HI_1557), UniProt P45251, EC 2.5.1.55
  D-arabinose 5-phosphate + phosphoenolpyruvate + H2O = 3-deoxy-alpha-D-manno-2-octulosonate-8-phosphate + phosphate [RHEA:14053]
  Location: Cytoplasm
Member: 3-deoxy-manno-octulosonate cytidylyltransferase, gene kdsB (HI_0058), UniProt P44490, EC 2.7.7.38
  3-deoxy-alpha-D-manno-oct-2-ulosonate + CTP = CMP-3-deoxy-beta-D-manno-octulosonate + diphosphate [RHEA:23448]
  Location: Cytoplasm
  Function: Activates KDO (a required 8-carbon sugar) for incorporation into bacterial lipopolysaccharide in Gram-negative bacteria.
  Evidence for the pathway: by sequence model
Member: Lipid A biosynthesis acyltransferase, gene lpxL (HI_1527), UniProt P45239, EC 2.3.1.241
  an alpha-Kdo-(2->4)-alpha-Kdo-(2->6)-lipid IVA + a fatty acyl-[ACP] = an alpha-Kdo-(2->4)-alpha-Kdo-(2->6)-(acyl)-lipid IVA + holo-[ACP] [RHEA:69396]
  Location: Cell inner membrane; Single-pass membrane protein
  Evidence for the pathway: by sequence model
Member: Lipid A biosynthesis acyltransferase, gene lpxM (HI_0199), UniProt P44567, EC 2.3.1.243
  an alpha-Kdo-(2->4)-alpha-Kdo-(2->6)-(acyl)-lipid IVA + a fatty acyl-[ACP] = an alpha-Kdo-(2->4)-alpha-Kdo-(2->6)-lipid A + holo-[ACP] [RHEA:69400]
  Location: Cell inner membrane; Single-pass membrane protein
  Evidence for the pathway: by sequence model
